A compound

Properties
* Formula: C25H31FO8
* Exact mass: 478.2003
* Mol weight: 478.51

Name of this compound: Triamcinolone diacetate
KEGG compound C08184

Comment
* Same as: D00984

Cross-references
* CAS: 67-78-7
* PubChem: 10384
* ChEBI: 9669
* J-GLOBAL: J4.852F
